MNXR192520: L-tyrosine:D-ribulose-5-phosphate lyase (isonitrile-forming)

Reaction: (2S)-3-(4-hydroxyphenyl)-2-isocyanopropanoate + formaldehyde + hydroxyacetone + H(+) + phosphate + H2O = D-ribulose 5-phosphate + L-tyrosine
Mass and charge balanced.
Compounds:
- (2S)-3-(4-hydroxyphenyl)-2-isocyanopropanoate (MNXM1108579; chebi:140647), C10H8NO3, charge -1, SMILES [C-]#[N+][C@@H](CC1=CC=C(O)C=C1)C(=O)[O-]
- formaldehyde (MNXM1364673; chebi:16842), CH2O, charge 0, SMILES [H]C([H])=O
- hydroxyacetone (MNXM1744; chebi:27957), C3H6O2, charge 0, SMILES CC(=O)CO
- H(+) (MNXM1; mnx:PROTON), H, charge 1, SMILES [H+]
- phosphate (MNXM9; chebi:43474), HO4P, charge -2, SMILES [H]OP(=O)([O-])[O-]
- H2O (WATER; mnx:WATER), H2O, charge 0, SMILES [H]O[H]
- D-ribulose 5-phosphate (MNXM145; chebi:58121), C5H9O8P, charge -2, SMILES O=C(CO)[C@H](O)[C@H](O)COP(=O)([O-])[O-]
- L-tyrosine (MNXM76; chebi:58315), C9H11NO3, charge 0, SMILES [NH3+][C@@H](CC1=CC=C(O)C=C1)C(=O)[O-]
EC numbers: 4.1.99.24 (L-tyrosine isonitrile synthase)

The same reaction in each source database:
- KEGG R12150 (L-tyrosine:D-ribulose-5-phosphate lyase (isonitrile-forming)): L-Tyrosine + D-Ribulose 5-phosphate <=> (2S)-3-(4-Hydroxyphenyl)-2-isocyanopropanoate + Hydroxyacetone + Formaldehyde + Orthophosphate + H2O
- MetaCyc RXN-19261: L-tyrosine + D-ribulose 5-phosphate => (2S)-3-(4-hydroxyphenyl)-2-isocyanopropanoate + hydroxyacetone + phosphate + formaldehyde + H2O + H+
- Rhea 45732: D-ribulose 5-phosphate + L-tyrosine = (2S)-3-(4-hydroxyphenyl)-2-isocyanopropanoate + hydroxyacetone + formaldehyde + phosphate + H2O + H(+)
